N-dodecanoylsphing-4-enine (cpd40337) in ModelSEED biochemistry

formula C30H59NO3, charge 0; SMILES CCCCCCCCCCCCC/C=C/[C@@H](O)[C@H](CO)NC(=O)CCCCCCCCCCC; InChIKey HXFPPRPLRSPNIB-VARSQMIESA-N

Synonyms: Cer(d18:1/12:0); Dodecyl sphingosine; Laurylsphingosine; N-(dodecanoyl)ceramide; N-(dodecanoyl)sphing-4-enine; N-(lauroyl)ceramide; N-(lauroyl)sphing-4-enine; N-[(2S,3R,4E)-1,3-dihydroxyoctadec-4-en-2-yl]dodecanamide

ChEBI 72956

Formed in:
- Cholesterol + 1-(beta-D-galactosyl)-N-dodecanoylsphing-4-enine <=> cholesteryl 3-beta-D-galactoside + N-dodecanoylsphing-4-enine (rxn56888)
- Cholesterol + beta-D-glucosyl-N-dodecanoylsphing-4-enine <=> Cholesteryl-beta-D-glucoside + N-dodecanoylsphing-4-enine (rxn56894)
Consumed in:
- H2O + N-dodecanoylsphing-4-enine <=> Sphingoid + ddca (rxn51361)